Transferred to 1.16.1.8
EC 2.1.1.135
Class: Transferases > Transferring one-carbon groups > Methyltransferases

## Comment
Transferred entry: [methionine synthase]-cobalamin methyltransferase (cob(II)alamin reducing). Now EC 1.16.1.8, [methionine synthase] reductase

## History
EC 2.1.1.135 created 1999, deleted 2003
